One subsystem of iAT_PLT_636, a genome-scale metabolic model of Homo sapiens: 4 reactions.

1. Glutamate transport, lysosomal
   L-Glutamate [lysosome] -> L-Glutamate [cytosol]
   MetaNetX MNXR100301

2. 10-Formyltetrahydrofolate lysosomal transport via diffusion
   10-Formyltetrahydrofolate [cytosol] <-> 10-Formyltetrahydrofolate [lysosome]
   MetaNetX MNXR94672

3. H2O transport, lysosomal
   H2O [cytosol] <-> H2O [lysosome]
   Rhea 29668, 29669; MetaNetX MNXR98641

4. 7-glutamyl-10FTHF transport, lysosomal
   10-formyltetrahydrofolate-[Glu](7) [cytosol] -> 10-formyltetrahydrofolate-[Glu](7) [lysosome]
   MetaNetX MNXR94670

Subsystem: Transport, Lysosomal